ModelSEED biochemistry: compounds

thromboxane B3 (cpd48101): formula C20H31O6, charge -1, mass 367.461; SMILES CC/C=C\C[C@H](O)/C=C/[C@H]1OC(O)C[C@H](O)[C@@H]1C/C=C\CCCC(=O)[O-]; InChIKey OYPPJMLKAYYWHH-NXJDUNGTSA-M; synonyms (5Z,13E,15S,17Z)-9beta,11,15-trihydroxythromboxa-5,13,17-trien-1-oate; (5Z,13E,15S,17Z)-9beta,11,15-trihydroxythromboxa-5,13,17-trien-1-oic acid; TXB3; MetaCyc CPD-24535; reaction: H2O + thromboxane A3 <=> thromboxane B3 (rxn57685)
13,14-dihydro-prostaglandin F3alpha (cpd48102): formula C20H33O5, charge -1, mass 353.478; SMILES CC/C=C\C[C@H](O)CC[C@@H]1[C@@H](C/C=C\CCCC(=O)[O-])[C@@H](O)C[C@H]1O; InChIKey CXVSNXXZVREAAY-ZZDNQNJUSA-M; synonyms 13,14-dihydro-PGF3a; 13,14-dihydro-PGF3alpha; MetaCyc CPD-26015; reaction: Acceptor + 13,14-dihydro-prostaglandin F3alpha <=> Donor-H2 + 15-dehydro-13,14-dihydro-prostaglandin F3alpha (rxn59932)
13,14-dihydro-prostaglandin E3 (cpd48103): formula C20H31O5, charge -1, mass 351.462; SMILES CC/C=C\C[C@H](O)CC[C@H]1[C@H](O)CC(=O)[C@@H]1C/C=C\CCCC(=O)[O-]; InChIKey CKYYSXHGVMGUHF-DZAYYQKZSA-M; MetaCyc CPD-26012; reaction: Acceptor + 13,14-dihydro-prostaglandin E3 <=> Donor-H2 + 15-dehydro-13,14-dihydro-prostaglandin E3 (rxn60545)
9,16-DiHpOTrE (cpd48105): formula C18H29O6, charge -1, mass 341.423; SMILES CCC(/C=C/C=C\C=C\C(CCCCCCCC(=O)[O-])OO)OO; InChIKey MFVHQYMRUDEPIO-KSRQSNCLSA-M; synonyms (10E,12Z,14E)-9,16-dihydroperoxyoctadeca-(10,12,14)-trienoate; 9,16-dihydroperoxy-10E,12Z,14E-octadecatrienoate; 9,16-dihydroperoxy-10E,12Z,14E-octadecatrienoic acid; MetaCyc CPD-26003; reaction: O2 + 9(S)-HPOT => 9,16-DiHpOTrE (rxn60552)
4-pyridinecarboxaldehyde (cpd48109): formula C6H5NO, charge 0, mass 107.112; SMILES O=Cc1ccncc1; InChIKey BGUWFUQJCDRPTL-UHFFFAOYSA-N; synonyms p-formylpyridine; isonicotinaldehyde; MetaCyc CPD-22283
5(S)-HEPE (cpd48110): formula C20H29O3, charge -1, mass 317.447; SMILES CC/C=C\C/C=C\C/C=C\C/C=C\C=C\[C@@H](O)CCCC(=O)[O-]; InChIKey FTAGQROYQYQRHF-GHWNLOBHSA-M; synonyms (5S,6E,8Z,11Z,14Z,17Z)-5-hydroxyicosa-6,8,11,14,17-pentaenoate; 5S-hydroxy-6E,8Z,11Z,14Z,17Z-eicosapentaenoate; MetaCyc CPD-24591; reaction: H2O + 5(S)-HEPE => 2 GSH + 5(S)-HpEPE (rxn59473)
2,3-dihydroxybenzaldehyde (cpd48111): formula C7H6O3, charge 0, mass 138.123; SMILES O=Cc1cccc(O)c1O; InChIKey IXWOUPGDGMCKGT-UHFFFAOYSA-N; synonyms o-pyrocatechualdehyde; MetaCyc CPD-23270
9(S),10(S),13(S)-TriHOME (cpd48112): formula C18H33O5, charge -1, mass 329.456; SMILES CCCCC[C@H](O)/C=C/[C@H](O)[C@@H](O)CCCCCCCC(=O)[O-]; InChIKey NTVFQBIHLSPEGQ-MVFSOIOZSA-M; synonyms (9S,10S,11E,13S)-9,10,13-trihydroxyoctadecenoate; 9(S),10(S),13(S)-trihydroxy-11-octadecenoate; 9(S),10(S),13(S)-trihydroxyoctadec-11-enoate; MetaCyc CPD-24684; reaction: H2O + 9(S)-HPOD => 9(S),10(S),13(S)-TriHOME (rxn59937)
2,3,5-triphenyltetrazolium (cpd48113): formula C19H15N4, charge 1, mass 299.354; SMILES c1ccc(-c2nn(-c3ccccc3)[n+](-c3ccccc3)n2)cc1; InChIKey LNOBZXNCABUBKK-UHFFFAOYSA-N; synonyms 2,3,5-triphenyl-2H-tetrazol-3-ium; MetaCyc CPD-23652
(9R,10S,11E,13R)-9(10)-epoxy-13-hydroxyoctadec-11-enoate (cpd48114): formula C18H31O4, charge -1, mass 311.44; SMILES CCCCC[C@@H](O)/C=C/[C@@H]1O[C@@H]1CCCCCCCC(=O)[O-]; InChIKey BWLQUNFALXKBSJ-ZVWIDNOQSA-M; MetaCyc CPD-25501; reaction: H2O + Protein-L-glutamine + an epoxylated acylceramide <=> NH3 + a [protein]-ultra-long-chain omega-hydroxyceramide-L-glutamine + (9R,10S,11E,13R)-9(10)-epoxy-13-hydroxyoctadec-11-enoate (rxn57570)
7S,8S-DiHOTrE (cpd48116): formula C18H29O4, charge -1, mass 309.425; SMILES CC/C=C\C/C=C\C/C=C\[C@H](O)[C@@H](O)CCCCCC(=O)[O-]; InChIKey VWKNCZXDXPBMJN-PODPQGHUSA-M; synonyms (7S,8S,9Z,12Z,15Z)-7,8-dihydroxyoctadeca-9,12,15-trienoate; MetaCyc CPD-26001
9,12,13-TriHOME (cpd48117): formula C18H33O5, charge -1, mass 329.456; SMILES CCCCCC(O)C(O)/C=C/C(O)CCCCCCCC(=O)[O-]; InChIKey MDIUMSLCYIJBQC-BUHFOSPRSA-M; synonyms (10E)-9,12,13-trihydroxyoctadec-10-enoate; 9,12,13-TODEA; 9,12,13-trihydroxy-10-octadecenoate; 9,12,13-trihydroxyoctadec-10-enoate; MetaCyc CPD-24683; reaction: H2O + 13(S)-HPODE => 9,12,13-TriHOME (rxn60088)
N-methyl-L-phenylalanine (cpd48118): formula C10H13NO2, charge 0, mass 179.218; SMILES C[NH2+][C@@H](Cc1ccccc1)C(=O)[O-]; InChIKey SCIFESDRCALIIM-VIFPVBQESA-N; synonyms (2S)-2-(methylammino)-3-phenylpropanoate; N-methylphenylalanine; MetaCyc CPD-24300
ravenelin (cpd48119): formula C14H10O5, charge 0, mass 258.23; SMILES Cc1cc(O)c2c(=O)c3c(O)cccc3oc2c1O; InChIKey GFYRPPGRPOFGOW-UHFFFAOYSA-N; MetaCyc CPD-23471
N-carbamoyl-L-cysteine (cpd48120): formula C4H7N2O3S, charge -1, mass 163.171; SMILES NC(=O)N[C@@H](CS)C(=O)[O-]; InChIKey APFSAMXTZRYBKF-REOHCLBHSA-M; synonyms (2R)-2-(carbamoylamino)-3-sulfanylpropanoate; MetaCyc CPD-24451; reaction: H2O + 2-amino-delta2-thiazoline-4-carboxylate => H+ + N-carbamoyl-L-cysteine (rxn58167)
4,5-DiHDPE (cpd48121): formula C22H33O4, charge -1, mass 362.508; SMILES CC/C=C\C/C=C\C/C=C\C/C=C\C/C=C\CC(O)C(O)CCC(=O)[O-]; InChIKey AKRBWLIIEKRUBD-JLNKQSITSA-M; synonyms (+/-)4,5-DiHDPA; (+/-)4,5-DiHDPE; (+/-)4,5-DiHDoPE; (7Z,10Z,13Z,16Z,19Z)-4,5-dihydroxydocosa-7,10,13,16,19-pentaenoate; 4,5-DiHDPA; 4,5-DiHDoPE; MetaCyc CPD-24712
13,14-DiHDPE (cpd48122): formula C22H33O4, charge -1, mass 361.5; SMILES CC/C=C\C/C=C\CC(O)C(O)C/C=C\C/C=C\C/C=C\CCC(=O)[O-]; InChIKey LINXWSBRRJSWHL-UQZHZJRSSA-M; synonyms (+/-)13,14-DiHDPA; (+/-)13,14-DiHDPE; (+/-)13,14-DiHDoPE; (7Z,10Z,16Z,19Z)-16,17-dihydroxydocosa-7,10,17,19-pentaenoate; 13,14-DiHDPA; 13,14-DiHDoPE; 13,14-dihydroxy-(7Z,10Z,16Z,19Z)-docosapentaenoate; MetaCyc CPD-24658
10,11-DiHDPE (cpd48123): formula C22H33O4, charge -1, mass 361.5; SMILES CC/C=C\C/C=C\C/C=C\CC(O)C(O)C/C=C\C/C=C\CCC(=O)[O-]; InChIKey OAZUCYZBXHOCES-UQZHZJRSSA-M; synonyms (+/-)10,11-DiHDPA; (+/-)10,11-DiHDPE; (+/-)10,11-DiHDoPE; (4Z,7Z,13Z,16Z,19Z)-10,11-dihydroxydocosa-4,7,13,16,19-pentaenoate; 10,11-DiHDPA; 10,11-DiHDoPE; 10,11-dihydroxy-(4Z,7Z,13Z,16Z,19Z)-docosapentaenoate; MetaCyc CPD-24669
19,20-DiHDPE (cpd48124): formula C22H33O4, charge -1, mass 361.5; SMILES CCC(O)C(O)C/C=C\C/C=C\C/C=C\C/C=C\C/C=C\CCC(=O)[O-]; InChIKey FFXKPSNQCPNORO-MBYQGORISA-M; synonyms (+/-)19,20-DiHDPA; (+/-)19,20-DiHDPE; (+/-)19,20-DiHDoPE; (4Z,7Z,10Z,13Z,16Z)-19,20-dihydroxydocosa-4,7,10,13,16-pentaenoate; 19,20-DiHDPA; 19,20-DiHDoPE; 19,20-dihydroxy-4Z,7Z,10Z,13Z,16Z-docosapentaenoate; MetaCyc CPD-24656; reaction: H2O + 19,20-epoxy-(4Z,7Z,10Z,13Z,16Z)-docosapentaenoate <=> 19,20-DiHDPE (rxn57127)
16,17-DiHDPE (cpd48125): formula C22H33O4, charge -1, mass 361.5; SMILES CC/C=C\CC(O)C(O)C/C=C\C/C=C\C/C=C\C/C=C\CCC(=O)[O-]; InChIKey YXQCSWUATWXVGK-ZYADFMMDSA-M; synonyms (+/-)16,17-DiHDPA; (+/-)16,17-DiHDPE; (+/-)16,17-DiHDoPE; (7Z,10Z,13Z,19Z)-16,17-dihydroxydocosa-7,10,13,19-pentaenoate; 16,17-DiHDPA; 16,17-DiHDoPE; 16,17-dihydroxy-(7Z,10Z,13Z,19Z)-docosapentaenoate; 16,17-dihydroxy-7Z,10Z,13Z,19Z-docosapentaeno; MetaCyc CPD-24657
7,8-DiHDPE (cpd48126): formula C22H33O4, charge -1, mass 361.5; SMILES CC/C=C\C/C=C\C/C=C\C/C=C\CC(O)C(O)C/C=C\CCC(=O)[O-]; InChIKey DPZIOENSPXELQY-MPQBXPHNSA-M; synonyms (+/-)7,8-DiHDPA; (+/-)7,8-DiHDPE; (+/-)7,8-DiHDoPE; (4Z,10Z,13Z,16Z,19Z)-7,8-dihydroxydocosa-4,10,13,16,19-pentaenoate; 7,8-DiHDPA; 7,8-DiHDoPE; MetaCyc CPD-24711
(12S)-hydroxyandamide (cpd48127): formula C22H37NO3, charge 0, mass 363.539; SMILES CCCCC/C=C\C[C@H](O)/C=C/C=C\C/C=C\CCCC(=O)NCCO; InChIKey SRDAATFQYBQFIF-KUJNIBRASA-N; MetaCyc CPD-22253; reaction: Donor-H2 + (12S)-hydroperoxyandamide <=> H2O + Acceptor + (12S)-hydroxyandamide (rxn59992)
(5S)-5-hydroxyanandamide (cpd48128): formula C22H37NO3, charge 0, mass 363.539; SMILES CCCCC/C=C\C/C=C\C/C=C\C=C\[C@@H](O)CCCC(=O)NCCO; InChIKey MRNMGNVOYBTKOE-CGVLYMEPSA-N; MetaCyc CPD-22254; reaction: Donor-H2 + (5S)-5-hydroperoxyanandamide <=> H2O + Acceptor + (5S)-5-hydroxyanandamide (rxn57036)
(15S)-hydroxyanandamide (cpd48129): formula C22H37NO3, charge 0, mass 363.539; SMILES CCCCC[C@H](O)/C=C/C=C\C/C=C\C/C=C\CCCC(=O)NCCO; InChIKey XZQKRCUYLKDPEK-BPVVGZHASA-N; MetaCyc CPD-22256; reaction: Donor-H2 + (15S)-hydroperoxyanandamide <=> H2O + Acceptor + (15S)-hydroxyanandamide (rxn59839)
threo-4-hydroxy-L-glutamate (cpd48130): formula C5H8NO5, charge -1, mass 162.122; SMILES [NH3+][C@@H](C[C@H](O)C(=O)[O-])C(=O)[O-]; InChIKey HBDWQSHEVMSFGY-HRFVKAFMSA-M; synonyms (2S,4S)-2-amino-4-hydroxypentanedioate; (2S,4S)-4-amino-4-carboxy-2-hydroxybutanoate; (4R)-4-hydroxy-L-glutamate; (4R)-4-hydroxy-L-glutamic acid; MetaCyc CPD-22677
6'-O-acetyl-4-(2-methyl)butanoyl-2,3-di-(3-methyl)pentanoyl-sucrose (cpd48136): formula C31H52O15, charge 0, mass 664.743; SMILES CCC(C)CC(=O)O[C@@H]1[C@@H](OC(=O)CC(C)CC)[C@@H](O[C@]2(CO)O[C@H](COC(C)=O)[C@@H](O)[C@@H]2O)O[C@H](CO)[C@H]1OC(=O)C(C)CC; InChIKey GMYHSPRMZWBTHJ-QRRKJAOQSA-N; MetaCyc CPD-22858
2,4-di-isovaleroyl-3-lauroyl-sucrose (cpd48137): formula C34H60O14, charge 0, mass 692.84; SMILES CCCCCCCCCCCC(=O)OC1[C@@H](OC(=O)CC(C)C)[C@@H](O[C@]2(CO)O[C@H](CO)[C@@H](O)[C@@H]2O)O[C@H](CO)[C@H]1OC(=O)CC(C)C; InChIKey OQAVCWZYPNCQJY-MMNWIEGXSA-N; MetaCyc CPD-22784
ditrans,octacis-undecaprenyldiphospho-(N-acetylglucosaminyl)muramic delta-lactam (cpd48138): formula C72H116N2O17P2, charge -2, mass 1343.659; SMILES CC(=O)N[C@H]1[C@H](O[C@H]2C3OC(C)C(=O)NC3[C@@H](OP(=O)([O-])OP(=O)([O-])OC/C=C(/C)CC/C=C(/C)CC/C=C(/C)CC/C=C(/C)CC/C=C(/C)CC/C=C(/C)CC/C=C(/C)CC/C=C(/C)CC/C=C(\C)CC/C=C(\C)CCC=C(C)C)O[C@@H]2CO)O[C@H](CO)[C@@H](O)[C@@H]1O; InChIKey RUWRFLWOBFSGOG-NPGWLOBHSA-L; MetaCyc CPD-22698; reaction: ditrans,octacis-undecaprenyldiphospho-N-acetyl-(N-acetylglucosaminyl)muramate => Acetate + ditrans,octacis-undecaprenyldiphospho-(N-acetylglucosaminyl)muramic delta-lactam (rxn58432)
2,3,4-tri-(3-methyl)pentanoyl-sucrose (cpd48139): formula C30H52O14, charge 0, mass 636.732; SMILES CCC(C)CC(=O)O[C@@H]1[C@@H](OC(=O)CC(C)CC)[C@@H](O[C@]2(CO)O[C@H](CO)[C@@H](O)[C@@H]2O)O[C@H](CO)[C@H]1OC(=O)CC(C)CC; InChIKey YLIVYWISYOMHIG-AKVKYBDNSA-N; MetaCyc CPD-22854
4-isobutanoyl-2-isovaleroyl-sucrose (cpd48140): formula C21H36O13, charge 0, mass 496.508; SMILES CC(C)CC(=O)O[C@H]1[C@@H](O[C@]2(CO)O[C@H](CO)[C@@H](O)[C@@H]2O)O[C@H](CO)[C@@H](OC(=O)C(C)C)[C@@H]1O; InChIKey IEUPYHGOMPACIF-FXCDUNLXSA-N; MetaCyc CPD-22781
2,4-di-(3-methyl)pentanoyl-sucrose (cpd48141): formula C24H42O13, charge 0, mass 538.588; SMILES CCC(C)CC(=O)O[C@H]1[C@@H](O[C@]2(CO)O[C@H](CO)[C@@H](O)[C@@H]2O)O[C@H](CO)[C@@H](OC(=O)CC(C)CC)[C@@H]1O; InChIKey SQDUDYNXPIKMIL-IPRPLQFASA-N; MetaCyc CPD-22845
1',2-di-(2-methyl)butanoyl-3,4-di-(3-methyl)pentanoyl-6'-O-acetyl-sucrose (cpd48142): formula C36H60O16, charge 0, mass 748.86; SMILES CCC(C)CC(=O)O[C@@H]1[C@@H](OC(=O)C(C)CC)[C@@H](O[C@]2(COC(=O)C(C)CC)O[C@H](COC(C)=O)[C@@H](O)[C@@H]2O)O[C@H](CO)[C@H]1OC(=O)CC(C)CC; InChIKey DKCAQKFUPVFATM-QBISVFFXSA-N; MetaCyc CPD-22865
1-O-dodecanoyl-D-glucopyranoside (cpd48143): formula C18H34O7, charge 0, mass 362.462; SMILES CCCCCCCCCCCC(=O)O[C@@H]1O[C@H](CO)[C@@H](O)[C@H](O)[C@H]1O; InChIKey HABWUWJGNVZVPU-LHKMKVQPSA-N; synonyms 1-O-lauroyl-D-glucopyranoside; MetaCyc CPD-22814
2,3,4-tri-O-isobutyryl-beta-D-glucose (cpd48144): formula C18H30O9, charge 0, mass 390.43; SMILES CC(C)C(=O)O[C@@H]1[C@@H](OC(=O)C(C)C)[C@H](O)O[C@H](CO)[C@H]1OC(=O)C(C)C; InChIKey NVEWKQZGZJWFKH-MSGZUBATSA-N; MetaCyc CPD-22810
hexatriacontanoyl-CoA (cpd48145): formula C57H102N7O17P3S, charge -4, mass 1282.451; SMILES CCCCCCCCCCCCCCCCCCCCCCCCCCCCCCCCCCCC(=O)SCCNC(=O)CCNC(=O)[C@H](O)C(C)(C)COP(=O)([O-])OP(=O)([O-])OC[C@H]1O[C@@H](n2cnc3c(N)ncnc32)[C@H](O)[C@@H]1OP(=O)([O-])[O-]; InChIKey ZAVJMWAMAIAVEU-OEDQROETSA-J; MetaCyc CPD-22020; reaction: NADPH + H+ + trans-hexatriaconta-2-enoyl-CoA => NADP + hexatriacontanoyl-CoA (rxn59603)
2-(2-methyl)butanoyl-3,4-di-(3-methyl)pentanoyl-3'-O-acetyl-sucrose (cpd48146): formula C31H52O15, charge 0, mass 664.743; SMILES CCC(C)CC(=O)O[C@@H]1[C@@H](OC(=O)C(C)CC)[C@@H](O[C@]2(CO)O[C@H](CO)[C@@H](O)[C@@H]2OC(C)=O)O[C@H](CO)[C@H]1OC(=O)CC(C)CC; InChIKey AMJPSNPNLYYHBN-QRRKJAOQSA-N; MetaCyc CPD-22862